rod shape-determining protein MreD (mreD, PA4479)

Organism: Pseudomonas aeruginosa PAO1
Location: Cytoplasmic Membrane
General function: regulation of cell shape

Gene Ontology:
Process: regulation of cell shape